Automatic matches of the figure's words to Homo sapiens gene names (unchecked): EGFR, KRAS, HRAS, NRAS, JAK2, ZHX2, ARAF, BRAF, RAF1, SOAT1, STAT1, STAT2, STAT3, STAT4, STAT6, STAT5A, STAT5B, EPHB2, MAPK1, MAPK3, MAP2K7, MAP2K1, MAP2K2

Caption: An overview of the EGFR signaling pathway. Upon binding of specific ligands, EGFR undergoes dimerization and phosphorylation, leading to the activation of downstream signaling cascades and resulting in enhanced tumor growth, invasion and metastasis. Some of the main activated pathways include PI3K/AKT, RAS/MAPK, and JAK/STAT, which cross-regulate and interact, contributing to cell proliferation, migration and survival. Created with BioRender.com
Paper: Surface Functionalization of Nanocarriers with Anti-EGFR Ligands for Cancer Active Targeting. Alessandra Spada, et al. Nanomaterials (Basel). 2025 Feb;15(3). PMC11820047, F3
Pathway figure: EGFR signaling pathway
